Class: voltage-gated ion channel

Ligands:
1. Approved drug: cinnarizine (channel blocker, pore blocker; pIC50 5.8; guinea pig; PMID 15138660)
2. Approved drug: diltiazem (channel blocker; pIC50 3.5; mouse; PMID 17651721)
3. Approved drug: verapamil (channel blocker, antagonist, non-selective; pIC50 3.7; mouse; PMID 17651721)
4. Approved drug: amlodipine (gating inhibitor, inhibition; pIC50 7.2; human; PMID 19029287)
5. Approved drug: isradipine (gating inhibitor; pIC50 7.8-8.2; human; dopamine neuron-like activity; splice variant-dependent; PMID 28592699)
6. Approved drug: isradipine (gating inhibitor; human; PMID 11285265)
7. Approved drug: isradipine (gating inhibitor, non-selective; pIC50 9.3; human; PMID 19029287)
8. Approved drug: nifedipine (gating inhibitor, antagonist; pIC50 7.7; human; PMID 19029287)
9. Approved drug: nimodipine (gating inhibitor, antagonist; pIC50 5.7-6.6; rat; PMID 11487617, 11514547)
10. Approved drug: nisoldipine (gating inhibitor; pIC50 6.4-7.0; mouse; PMID 12900400)
11. Approved drug: nitrendipine (gating inhibitor, inhibition; pIC50 8.4; human; PMID 19029287)
12. (-)-(S)-BayK8644 (activator, non-selective; pEC50 7.8; human)
13. BAYK 8644 (activator; human; PMID 10929716, 11285265)
14. BAYK 8644 (activator; rat; PMID 11487617)
15. FPL64176 (activator, non-selective; pEC50 7.8; human)
16. Cd2+ (channel blocker, antagonist; PMID 11435619)
17. [3H](+)-isradipine (gating inhibitor; pKd 9.4; human; PMID 11285265)
18. azidopine (gating inhibitor, inhibition, non-selective; pIC50 9.2; human; PMID 19029287)

Target: Cav1.3
Family: Voltage-gated calcium channels  (CaV)
Genes: human CACNA1D; mouse Cacna1d; rat Cacna1d